1,8-Dihydroxypyrene (cpd19530) in ModelSEED biochemistry

formula C16H10O2, charge 0, mass 234.0; SMILES Oc1ccc2ccc3ccc(O)c4ccc1c2c34; InChIKey KLWGBGFNUZJVQM-UHFFFAOYSA-N

Synonyms: 1,8-Pyrenediol

KEGG C18264

Formed in:
- 1-Hydroxypyrene-7,8-oxide <=> 1,8-Dihydroxypyrene (rxn16037)
- 2 H+ + Pyrene-1,8-dione => 1,8-Dihydroxypyrene (rxn16038)